alpha-meroacyl-3-mycolate (cpd16903) in ModelSEED biochemistry

formula C79H153O3, charge -1, mass 1149.0

Formed in:
- H2O + carboxy hexacosanoyl-CoA + alpha-meroacyl-3-AMP <=> CoA + CO2 + AMP + alpha-meroacyl-3-mycolate (rxn13509)
Consumed in:
- alpha-meroacyl-3-mycolate <=> mycolate compounds (all) (rxn13499)
- H+ + alpha-meroacyl-3-mycolate + Polyprenyl-mannose <=> H2O + alpha-meroacyl-3-mycolate-ppm (rxn13522)